Gene cluster studied by experiment.
Organism: Phocaeicola dorei strain DSM 17855
Genome: NZ_CP046176.1, 3701356-3726995
Loci: GKD17_RS15795-GKD17_RS15855 (GKD17_15925-GKD17_15985)
Evidence: RNA-seq, RT-qPCR, gene deletion mutant and growth assay
PMID: 38167825

Genes in order:

GKD17_RS15795 (nagA), 1-1164 (-): CAZyme, CE9
GKD17_RS15800 (galB), 1339-3843 (-): CAZyme, GH2
GKD17_RS15805, 3846-6098 (-): CAZyme, GH92
GKD17_RS15810, 6125-8179 (-): CAZyme, GH20
GKD17_RS15815, 8176-9303 (-): cyclically-permuted mutarotase family protein
GKD17_RS15820, 9398-11722 (-): CAZyme, GH20
GKD17_RS15825, 11739-14306 (-): CAZyme, GH2
GKD17_RS15830, 14333-16396 (-): CAZyme, CE3 + CE20
GKD17_RS15835, 16393-17058 (-): GDSL-type esterase/lipase family protein
GKD17_RS15840, 17060-19066 (-): CAZyme, GH20
GKD17_RS15845, 19070-20710 (-): CAZyme, CBM93 + GH33
GKD17_RS15850 (nanU), 20843-22345 (-): transporter, TC 8.A.46.1.4
GKD17_RS15855, 22365-25640 (-): transporter, TC 1.B.14.6.1

This is human milk oligosaccharide degradation locus of Phocaeicola dorei strain DSM 17855 (PUL0721).